One subsystem of OptFlux repository model iBP722, a genome-scale metabolic model of an organism that the file does not name: 1 reaction and 1 gene.
The model file names no subsystems; reactions are grouped by the subsystem or pathway that their identifiers have in BiGG, VMH, KEGG or MetaCyc, so a group may be only a fragment of its pathway.

reaction | equation | compartment | EC | gene rule | PMID
thiosulfate:cyanide sulfurtranserase | Cyanide + Thiosulfuric acid <=> Thiocyanate + Sulfite | cytosol | 2.8.1.1 | Asuc_0089 | -

Subsystem: Sulfite metabolism